Drd1 (MGI:MGI:99578)
GO-CAM causal activity model. Organism: Mus musculus.

Annotated activities:
- Drd1 has G protein-coupled receptor activity [direct assay: PMID 14712229]
- Drd1 has dopamine neurotransmitter receptor activity [direct assay, sequence orthology: GO_REF:0000008, PMID 18671743]
- Drd1 has dopamine neurotransmitter receptor activity, coupled via Gs; occurs in corpus striatum [direct assay: PMID 11069937, PMID 12930822, PMID 7566118]
- Drd1 has dopamine neurotransmitter receptor activity, coupled via Gs [direct assay, mutant phenotype: PMID 13679419, PMID 7809078, PMID 7954836, PMID 8294904, PMID 8738226, PMID 9387887]
- Drd1 has dopamine neurotransmitter receptor activity, coupled via Gs; occurs in amygdala [direct assay: PMID 16962565]
- Drd1 has dopamine neurotransmitter receptor activity, coupled via Gs; occurs in hippocampus [direct assay: PMID 16962565]
- Drd1 has dopamine neurotransmitter receptor activity, coupled via Gs; occurs in frontal cortex [direct assay: PMID 12097513]
- Drd1 acts causally upstream of or within striatum development [mutant phenotype: PMID 17360497]
- Drd1 acts causally upstream of or within associative learning [mutant phenotype: PMID 9692749]
- Drd1 acts causally upstream of or within locomotory behavior [genetic interaction, mutant phenotype: PMID 10222120, PMID 10661513, PMID 10884517, PMID 11150348, PMID 11251190, PMID 13679419, PMID 15272078, PMID 15684065, PMID 17360497, PMID 8001143, PMID 9261820, PMID 9692749]
- Drd1 acts causally upstream of or within G protein-coupled dopamine receptor signaling pathway (occurs in forebrain) [genetic interaction: PMID 12097513]
- Drd1 acts causally upstream of or within protein phosphorylation (occurs in striatum neuron; occurs in nucleus) [direct assay: PMID 18496528]
- Drd1 acts causally upstream of or within response to cocaine [mutant phenotype: PMID 10222120, PMID 10661513, PMID 12354293, PMID 16908842, PMID 18045908, PMID 9387887]
- Drd1 acts causally upstream of or within phospholipase C-activating dopamine receptor signaling pathway (occurs in forebrain) [direct assay: PMID 15016423]
- Drd1 acts causally upstream of or within maternal behavior [mutant phenotype: PMID 17360497, PMID 7809078]
- Drd1 acts causally upstream of or within dentate gyrus development [mutant phenotype: PMID 17360497]
- Drd1 acts causally upstream of or within phospholipase C-activating dopamine receptor signaling pathway (occurs in corpus striatum) [genetic interaction: PMID 17194762]
- Drd1 acts causally upstream of or within habituation [mutant phenotype: PMID 11985822]
- Drd1 acts causally upstream of or within behavioral fear response [mutant phenotype: PMID 11172752]
- Drd1 acts causally upstream of or within G protein-coupled dopamine receptor signaling pathway (occurs in corpus striatum) [genetic interaction: PMID 11089973]
- Drd1 acts causally upstream of or within peristalsis (occurs in intestine smooth muscle) [genetic interaction: PMID 15272078]
- Drd1 acts causally upstream of or within operant conditioning [mutant phenotype: PMID 12603275]
- Drd1 acts causally upstream of or within response to amphetamine [genetic interaction, mutant phenotype: PMID 10222120, PMID 10661513, PMID 11823893, PMID 12097513, PMID 16014726, PMID 18486343, PMID 21368124, PMID 9261820]
- Drd1 acts causally upstream of or within memory [mutant phenotype: PMID 10585522]
- Drd1 acts causally upstream of or within response to xenobiotic stimulus [direct assay, mutant phenotype: PMID 11251190, PMID 7549459]
- Drd1 acts causally upstream of or within transmission of nerve impulse [mutant phenotype: PMID 12867509]
- Drd1 acts causally upstream of or within regulation of dopamine metabolic process [mutant phenotype: PMID 11438590]
- Drd1 acts causally upstream of or within activation of adenylate cyclase activity [direct assay: PMID 12488442]
- Drd1 acts causally upstream of or within D-glucose import across plasma membrane [mutant phenotype: PMID 11251190]
- Drd1 acts causally upstream of or within learning [mutant phenotype: PMID 15684065]
- Drd1 acts causally upstream of or within cerebral cortex GABAergic interneuron migration (occurs in telencephalon; results in movement of GABAergic neuron) [mutant phenotype: PMID 17409246]
- Drd1 acts causally upstream of or within adenylate cyclase-activating dopamine receptor signaling pathway (occurs in corpus striatum) [direct assay, genetic interaction: PMID 11923452, PMID 12223546, PMID 12665504, PMID 17194762]
- Drd1 acts causally upstream of or within hippocampus development [mutant phenotype: PMID 17360497]
- Drd1 acts causally upstream of or within positive regulation of synaptic transmission, glutamatergic [mutant phenotype: PMID 8795639]
- Drd1 acts causally upstream of or within visual learning [mutant phenotype: PMID 10585522, PMID 10884517, PMID 15684065, PMID 9692749]
- Drd1 acts causally upstream of or within grooming behavior [mutant phenotype: PMID 9749770, PMID 9988094]
- Drd1 acts causally upstream of or within regulation of protein phosphorylation (output PR:000049834) [mutant phenotype: PMID 18496528]
- Drd1 acts causally upstream of or within regulation of protein phosphorylation (output PR:000049833) [mutant phenotype: PMID 18496528]
- Drd1 acts causally upstream of or within astrocyte development [mutant phenotype: PMID 17360497]
- Drd1 acts causally upstream of or within phospholipase C-activating dopamine receptor signaling pathway [sequence orthology: GO_REF:0000008]
- Drd1 acts causally upstream of or within not prepulse inhibition [mutant phenotype: PMID 12417685, PMID 17324452, PMID 17712281]
- Drd1 acts causally upstream of or within not startle response [mutant phenotype: PMID 17324452, PMID 17712281]
- Drd1 acts causally upstream of or within mating behavior [direct assay: PMID 9829800]
- Drd1 acts causally upstream of or within G protein-coupled dopamine receptor signaling pathway [mutant phenotype: PMID 16908842]
- Drd1 acts causally upstream of or within long-term synaptic depression [mutant phenotype: PMID 14981263]
- Drd1 acts causally upstream of or within conditioned taste aversion [mutant phenotype: PMID 15932618]
- Drd1 acts causally upstream of or within long-term synaptic potentiation [mutant phenotype: PMID 13679419, PMID 14981263, PMID 9427321]
- Drd1 acts causally upstream of or within behavioral response to cocaine [mutant phenotype: PMID 16014726]
- Drd1 acts causally upstream of or within muscle contraction [mutant phenotype: PMID 17360497]
- Drd1 acts causally upstream of or within feeding behavior [genetic interaction: PMID 15272078]
- Drd1 acts causally upstream of or within G protein-coupled receptor signaling pathway [direct assay: PMID 14712229]
- Drd1 acts causally upstream of or within adenylate cyclase-activating dopamine receptor signaling pathway [direct assay, mutant phenotype: PMID 11404425, PMID 8738226, PMID 9016340]
- Drd1 acts causally upstream of or within synaptic transmission, dopaminergic [mutant phenotype: PMID 16908842]
- Drd1 acts causally upstream of or within neuronal action potential [mutant phenotype: PMID 16908842]
- Drd1 acts causally upstream of or within adult walking behavior [genetic interaction, mutant phenotype: PMID 12652349, PMID 7954836, PMID 9354330]
- Drd1 acts causally upstream of or within sensitization [genetic interaction: PMID 11823893]
- Drd1 acts causally upstream of or within temperature homeostasis [mutant phenotype: PMID 18486343]
- Drd1 acts causally upstream of or within positive regulation of cell migration [mutant phenotype: PMID 17409246]
- Drd1 acts causally upstream of or within protein import into nucleus (occurs in striatum neuron) [mutant phenotype, pharmacological assay: PMID 18496528]
- Drd1 has protein binding; input Gnas [physical interaction: PMID 9016340]
- Drd1 has protein binding; input Slc35d3 [physical interaction: PMID 24550737]
- Drd1 has protein binding; input Gnaq [physical interaction: PMID 9016340]
Other statements:
- Drd1 (located in cilium) [sequence orthology: PMID 28154160]
- Drd1 (located in endomembrane system) [direct assay: PMID 24550737]
- Drd1 (located in endoplasmic reticulum) [direct assay: PMID 24550737]
- Drd1 (located in membrane) [direct assay: PMID 7809078]
- Drd1 (located in membrane) [direct assay: PMID 8738226]
- Drd1 (located in membrane) [direct assay: PMID 9016340]
- Drd1 (located in nucleus) [direct assay: PMID 9387887]
- Drd1 (located in plasma membrane) [direct assay: PMID 24550737]